L-histidine biosynthesis in Salmonella enteritidis

Class: Amino-acid biosynthesis

Sub-pathway: L-histidine from 5-phospho-alpha-D-ribose 1-diphosphate
Step 9 of 9: Histidinol dehydrogenase, gene hisD, UniProt Q8GKZ1, EC 1.1.1.23
  L-histidinol + 2 NAD(+) + H2O = L-histidine + 2 NADH + 3 H(+) [RHEA:20641]
  Cofactors: Zn(2+)
  Function: Catalyzes the sequential NAD-dependent oxidations of L-histidinol to L-histidinaldehyde and then to L-histidine.
